MNXR130416: medium-chain acyl-CoA dehydrogenase

Reaction: Reduced acceptor + Hexa-2,5-dienoyl-CoA = 5-hexenoyl-CoA + Acceptor
Not balanced or not checked.
EC numbers: 1.3.8.7 (medium-chain acyl-CoA dehydrogenase)

The same reaction in each source database:
- SABIO-RK 11326: Acceptor + 5-Hexenoyl-CoA = Reduced acceptor + Hexa-2,5-dienoyl-CoA
